MNXR170686: reaction in the MetaNetX namespace

Reaction: L-cysteinyl-[protein] + 2-oxo-3-sulfanylpropanoate = S-sulfanyl-L-cysteinyl-[protein] + pyruvate
Not balanced or not checked.

The same reaction in each source database:
- Rhea 56296: 2-oxo-3-sulfanylpropanoate + L-cysteinyl-[protein] = S-sulfanyl-L-cysteinyl-[protein] + pyruvate
